SynGO synapse annotation of Arpc2
Organism: Mus musculus
Type: Gene Ontology causal activity model
Rationale: Using VGLUT1 Venus Knock In Mice, synaptosomes were purified using sucrose sedimentation followed by FAC sorting (titled Fluorescence Activated Synaptosome Sorting (FASS) in the paper). Samples were then separated on SDS-PAGE gels and then analyzed by LC-MS/MS.. Experimental description: GENERATION OF VGLUT1VENUS KI MICE. The targeting vector was constructed on the basis of a 14 kb genomic clone of the VGLUT1 locus in pBluescript, which had been isolated from a λFIXII genomic library of the SV129 mouse strain (Stratagene). In the targeting vector, the STOP codon in the last coding exon (exon 12) of the VGLUT1 gene was replaced in-frame by a venus-loxP-neor-loxP cassette using recombineering techniques with engineered primers. The Venus cDNA was kindly provided by Dr. A. Miyawaki (RIKEN, Wako, Japan), and the recombineering toolbox was provided by Dr. N. Copeland (NCI, Frederick, MD). The venus-loxP-neor-loxP cassette was inserted between a 6.7 kb genomic sequence in 5' position and a 7.9 kb genomic sequence in 3' position (Fig. 1C). Mice carrying the mutated VGLUT1VenusNeo gene (VGLUT1vn/+) were generated by homologous recombination in embryonic stem cells (SV129/ola) as described previously (Thomas and Capecchi, 1987; Augustin et al., 1999) and identified by Southern blotting or PCR (Fig. 1D,E). To eliminate deleterious effects of the neomycin resistance gene, we crossed heterozygous VGLUT1vn/+ mice with EIIa-cre mice that express Cre recombinase in early embryonic stages (Lakso et al., 1996). Successfully recombined VGLUT1Venus alleles (v/+) in offspring from these interbreedings were genotyped by PCR (Fig. 1D). Except for initial comparative analyses of VGLUT1VenusNeo and VGLUT1Venus mice (Fig. 1), Cre recombined VGLUT1Venus mice were used for all experiments. All experiments were performed with littermates derived from crossing heterozygous VGLUT1v/+ or homozygous VGLUT1v/v mice (F2 SV129/ola × C57BL/6 genetic background). All live imaging experiments were performed on VGLUT1v/v mice. The probe used for embryonic stem (ES) cell screening by Southern blot was amplified from the VGLUT1 locus. It is located on the mouse chromosome 7 contig NT_039424.7 at position 6081938-6082223. The following oligonucleotides were used for genotyping PCRs: 9420, CTGGCTGGCAGTGACGAAAG; 9421, CGCTCAGGCTAGAGGTGTATGGA; 9423, CTTCAAGATCCGCCACAACATCG; 4174, CGCATCGCCTTCTATCGCCTTCTT. Oligonucleotides 9420 and 9421 were used to amplify the WT VGLUT1 allele, oligonucleotides 9421 and 9423 were used to amplify the VGLUT1v allele, and oligonucleotides 9421 and 4174 were used to amplify the VGLUT1vn allele. (Herzog et. al. In vivo imaging of intersynaptic vesicle exchange using VGLUT1 Venus knock-in mice. J Neurosci 2011 Oct 26: 31(43): 15544-59. PMID: 22031900)

Annotated activities:
1. activity of Arpc2 [cell fractionation, mass spectrometry: PMID 24413018]
   occurs in: synapse (part of glutamatergic synapse (part of forebrain)) [PMID 24413018]

Gene products: Arpc2